SMIM2 (Homo sapiens): relations recorded in Comparative Toxicogenomics Database

SMIM2 is affected by S-(1,2-dichlorovinyl)-L-cysteine [PMID 35811015]; aflatoxin B1 [PMID 27153756]; bis(2-ethylhexyl) phthalate [PMID 31163220]; bisphenol A [PMID 31715268]; cadmium atom [PMID 35301059]; lipopolysaccharide [PMID 35811015].